# 6-Sulfo-beta-D-quinovose
KEGG compound C22078
Also called: beta-Sulfoquinovose; 6-Deoxy-6-sulfo-beta-D-glucopyranose

Properties
- Formula: C6H12O8S
- Exact mass: 244.0253
- Mol weight: 244.22

Reactions
- 6-Sulfo-beta-D-quinovose <=> 6-Deoxy-6-sulfo-D-fructose (R10765, EC 5.3.1.31)
- 6-Sulfo-alpha-D-quinovose <=> 6-Sulfo-beta-D-quinovose (R12314, EC 5.1.3.43)
- 6-Sulfo-beta-D-quinovose <=> 6-Sulfo-D-rhamnose (R12996, EC 5.3.1.31)
- 6-Sulfo-beta-D-quinovose + NAD+ <=> 6-Deoxy-6-sulfo-D-glucono-1,5-lactone + NADH + H+ (R13568, EC 1.1.1.390)
- 6-Sulfo-beta-D-quinovose + Reduced FMN + Oxygen <=> 6-Dehydro-D-glucose + FMN + Sulfite + H2O (R13570, EC 1.14.14.181)

Pathways
- Sulfoquinovose metabolism (map00566)
- Metabolic pathways (map01100)

Modules
- Sulfoquinovose degradation, sulfoglycolytic Embden-Meyerhof pathway, beta-sulfoquinovose => (S)-DHPS (M01049)
- Sulfoquinovose degradation, sulfoglycolytic Entner-Doudoroff pathway, sulfoquinovose => (S)-3-sulfolactate (M01050)
- Sulfoquinovose degradation, sulfoquinovose => glucose (M01051)
- Sulfoquinovose degradation, beta-sulfoquinovose => isethionate (M01052)

Cross-references
- PubChem: 384585137
- PDB-CCD: YZT[PDBj]
